Chlorocyclohexane and chlorobenzene degradation

ModelSEED model template for archaea, version 6. Each reaction is followed by the functional roles that bring it into a model.

2-Chloro-5-oxo-2,5-dihydrofuran-2-acetate <=> H+ + 3-Chloro-cis,cis-muconate (rxn02970; conditional)
H+ + 3-Chloro-cis,cis-muconate => CO2 + Cl- + Protoanemonin (rxn03691; conditional)
Cl- + trans-2-Chlorodienelactone <=> 2,5-Dichloro-cis,cis-muconate (rxn03693; conditional)
O2 + Quinol => H+ + 4-Hydroxymuconic semialdehyde (rxn03560; gapfilling)
H2O + NAD + 4-Hydroxymuconic semialdehyde <=> NADH + 2 H+ + Maleylacetate (rxn03551; conditional)
H2O + 4-Carboxymethylenebut-2-en-4-olide <=> H+ + Maleylacetate (rxn02747; conditional)
H2O + trans-4-Carboxymethylenebut-2-en-4-olide <=> H+ + Maleylacetate (rxn04653; conditional)
NADPH + O2 + H+ + Resorcin => H2O + NADP + Hydroxyquinol (rxn03563; conditional)
O2 + Hydroxyquinol => 2 H+ + Maleylacetate (rxn02745; conditional)
H2O + Chloroacetic acid <=> H+ + Cl- + Glycolate (rxn03599; conditional)
2,4-Dichloro-cis,cis-muconate <=> Cl- + trans-2-Chlorodienelactone (rxn03694; conditional)
Benzene hexachloride <=> H+ + Cl- + gamma-Pentachlorocyclohexene (rxn03687; conditional)
gamma-Pentachlorocyclohexene <=> H+ + Cl- + 1,3,4,6-Tetrachloro-1,4-cyclohexadiene (rxn03688; conditional)
H2O + 1,3,4,6-Tetrachloro-1,4-cyclohexadiene <=> H+ + Cl- + 2,4,5-Trichloro-2,5-cyclohexadiene-1-ol (rxn03670; conditional)
H2O + 2,4,5-Trichloro-2,5-cyclohexadiene-1-ol <=> H+ + Cl- + 2,5-Dichloro-2,5-cyclohexadiene-1,4-diol (rxn03671; conditional)
NAD + 2,5-Dichloro-2,5-cyclohexadiene-1,4-diol <=> NADH + H+ + 2,5-Dichlorohydroquinone (rxn03557; conditional)
2 GSH + 2,5-Dichlorohydroquinone <=> H+ + Cl- + Oxidized glutathione + Chloroquinol (rxn03581; conditional)
H+ + Cl- + Trichlorobenzene A <=> 1,3,4,6-Tetrachloro-1,4-cyclohexadiene (rxn03779; gapfilling)
NAD + 3,6-Dichloro-cis-1,2-dihydroxycyclohexa-3,5-diene <=> NADH + H+ + 3,6-Dichlorocatechol (rxn03698; conditional)
O2 + 3,6-Dichlorocatechol => 2 H+ + 2,5-Dichloro-cis,cis-muconate (rxn03709; gapfilling)
O2 + 2-Oxoglutarate + 2,4-D => CO2 + Succinate + Glyoxalate + 2,4-Dichlorophenol (rxn03719; gapfilling)
NADPH + O2 + H+ + 2,4-Dichlorophenol => H2O + NADP + 3,5-Dichlorocatechol (rxn02807; conditional)
O2 + 3,5-Dichlorocatechol => 2 H+ + 2,4-Dichloro-cis,cis-muconate (rxn03707; gapfilling)
NADH + O2 + H+ + p-Dichlorobenzene => NAD + 3,6-Dichloro-cis-1,2-dihydroxycyclohexa-3,5-diene (rxn03729; conditional)
NADH + O2 + H+ + 2,6-Dichlorophenol => H2O + NAD + 2,6-Dichlorohydroquinone (rxn03748; conditional)
H2O + O2 + 2,6-Dichlorohydroquinone => 2 H+ + Cl- + 2-Chloromaleylacetate (rxn03708; gapfilling)
H2O + cis-2-Chlorodienelactone <=> H+ + 2-Chloromaleylacetate (rxn03801; conditional)
cis-2-Chlorodienelactone <=> trans-2-Chlorodienelactone (rxn03142; conditional)
2 NADH + O2 + H+ + 2,4,6-Trichlorophenol => H2O + 2 NAD + Cl- + 2,6-Dichlorohydroquinone (rxn03749; conditional)
H2O + 2,6-Dichlorohydroquinone <=> Cl- + 6-Chlorohydroxyquinol (rxn03745; gapfilling)
5,6-Dichloro-1,3-cyclohexadiene <=> H+ + Cl- + Chlorobenzene (rxn03824; gapfilling)
O2 + 2 4-CPA => 2 Glyoxalate + 2 p-Chlorophenol (rxn03786; gapfilling)
NADPH + O2 + H+ + p-Chlorophenol => H2O + NADP + 4-Chlorocatechol (rxn03741; conditional)
O2 + 4-Chlorocatechol => 2 H+ + 3-Chloro-cis,cis-muconate (rxn02969; conditional)
NADH + O2 + H+ + Trichlorobenzene A => NAD + 3,4,6-Trichloro-cis-1,2-dihydroxycyclohexa-3,5-diene (rxn04646; conditional)
NAD + 3,4,6-Trichloro-cis-1,2-dihydroxycyclohexa-3,5-diene <=> NADH + H+ + 3,4,6-Trichlorocatechol (rxn04647; conditional)
O2 + 3,4,6-Trichlorocatechol => 2 H+ + 2,3,5-Trichloro-cis,cis-muconate (rxn04648; conditional)
H2O + 2,5-Dichloro-carboxymethylenebut-2-en-4-olide <=> H+ + 2,5-Dichloro-4-oxohex-2-enedioate (rxn04650; conditional)
2 NADH + H+ + 2,5-Dichloro-4-oxohex-2-enedioate <=> 2 NAD + Cl- + 2-Chloro-3-oxoadipate (rxn04663; conditional)
2,3,5-Trichloro-cis,cis-muconate <=> Cl- + 2,5-Dichloro-carboxymethylenebut-2-en-4-olide (rxn04649; conditional)
O2 + 3-Chlorocatechol => 2 H+ + 2-Chloro-cis,cis-muconate (rxn04654; conditional)
2-Chloro-cis,cis-muconate <=> Cl- + trans-4-Carboxymethylenebut-2-en-4-olide (rxn07169; conditional)
H+ + Cl- + Oxidized glutathione + Quinol <=> 2 GSH + Chloroquinol (rxn06893; conditional)
NADH + O2 + H+ + Chlorobenzene => NAD + 3-Chloro-cis-1,2-dihydroxycyclohexa-3,5-diene (rxn04671; conditional)
NAD + 3-Chloro-cis-1,2-dihydroxycyclohexa-3,5-diene <=> NADH + H+ + 3-Chlorocatechol (rxn04672; conditional)
2 NADPH + O2 + H+ + PCP => H2O + 2 NADP + Cl- + Tetrachlorohydroquinone (rxn06545; conditional)
2 GSH + Tetrachlorohydroquinone <=> H+ + Cl- + Oxidized glutathione + 2,3,6-Trichlorohydroquinone (rxn03702; gapfilling)
2 GSH + 2,3,6-Trichlorohydroquinone <=> H+ + Cl- + Oxidized glutathione + 2,6-Dichlorohydroquinone (rxn03703; gapfilling)
2-Chloro-5-oxo-2,5-dihydrofuran-2-acetate <=> H+ + Cl- + 4-Carboxymethylenebut-2-en-4-olide (rxn06711; gapfilling)
H2O + beta-BHC <=> H+ + Cl- + beta-2,3,4,5,6-Pentachlorocyclohexanol (rxn07484; conditional)
H2O + beta-2,3,4,5,6-Pentachlorocyclohexanol <=> H+ + Cl- + beta-2,3,5,6-Tetrachloro-1,4-cyclohexanediol (rxn07485; conditional)
O2 + 3-Chlorocatechol => H+ + 3-Chloro-2-hydroxymuconic semialdehyde (rxn07618; conditional)
NADH + O2 + H+ + 2,4,5-Trichlorophenoxyacetic acid => H2O + NAD + Glyoxalate + 2,4,5-Trichlorophenol (rxn11653; conditional)
2 NADH + O2 + H+ + 2,4,5-Trichlorophenol => H2O + 2 NAD + Cl- + 2,5-Dichlorohydroquinone (rxn03747; conditional)
2 NADH + O2 + H+ + 2,5-Dichlorohydroquinone => H2O + 2 NAD + Cl- + 5-Chloro-1,2,4-trihydroxybenzene (rxn03746; conditional)
5-Chloro-1,2,4-trihydroxybenzene <=> 2 H+ + Cl- + Hydroxybenzoquinone (rxn06908; conditional)
O2 + 4-Chlorocatechol => H+ + 5-Chloro-2-hydroxymuconic semialdehyde (rxn03706; conditional)
2,4,5-Trichloro-2,5-cyclohexadiene-1-ol <=> H+ + Cl- + 2,5-DCP (rxn03780; gapfilling)
H2O + Protoanemonin <=> H+ + cis-Acetylacrylate (rxn03800; conditional)
NADH + 2-Chloromaleylacetate <=> NAD + Cl- + Maleylacetate (rxn06904; conditional)